Increase of Th2 cells producing IL-4 leads to Increase of anti-DNA antibody from autoreactive B cell
Key event relationship 2022, AOP-Wiki
Upstream event: Increase of Th2 cells producing IL-4
Downstream event: Increase of anti-DNA antibody from autoreactive B cell

Part of:
- Binding to estrogen receptor (ER)-α in immune cells leading to exacerbation of systemic lupus erythematosus (SLE) (AOP 314)

Description:
During process of B cell maturation, the autoreactive B cell which has high-affinity for DNA are normally silenced by anergy, and activated by stimulation with antigen independent CD40 ligand (CD154) or IL-4 from Th2 cells. The receptor for IL-4 is IL-4Rα, which expresses in B cells. In the development of T-cell dependent antibody producing cells, the interaction between IL-4 and its receptor stimulates B-cells to mature (proliferate, switch immunoglobulin classes). As a result, production of anti-DNA antibody from activated autoreactive B cells in increased.

Biological plausibility:
Lack of ERα, in either male or female mice, did not increase B cell precursors (Smithson G. 1998). Restoration of estradiol in ovariectomized NZB/W F1 mice reestablished high numbers of autoantibody-producing (DNA-specific) B cells, and thereby suggests a pathogenic role of estrogen in lupus (Daniel P. 2011).
Anergic B cells, dsDNA-specific models, can be stimulated by IL-4 specific antibody in vitro, suggesting that they are capable of responding to T-cell-derived signals (Acevedo-Suarez CA. 2005, Noorchashm H. 1999, Mandik-Nayak L. 2000, Eris JM. 1994).
Transfer of either IL-4-stimulated splenocytes from 5-mo-old NZB/W F1 mice into NZB/W F1 mice of the same age enhanced the production of IgG anti-dsDNA Ab. Consistently, administration of mAb against IL-4 before the onset of lupus was effective in preventing the onset of lupus nephritis (Nakajima A. 1997).

Empirical evidence:
The administration of the estrogen antagonist tamoxifen diminishes anti-DNA antibody levels by ELISA as well as decreases percentages of total B cells and CD5+ B cells by FCM (Wu WM. 2000). Tamoxifen blocks estrogen-induced B cell maturation but not survival (Peeva E. 2005). ERα deficiency in (NZB×NZW) F1 female mice downregulated levels of anti-dsDNA IgG antibodies, and the absence of ERα In (NZB×NZW) F1 males resulted in decreased anti-dsDNA antibodies (Bynote KK. 2008).

Uncertainties and inconsistencies:
Estrogen upregulates CD40L (CD154) on T cells from SLE patients (Desai-Mehta A. 1996, Li X. 2006). Anti-CD40L antibodies downregulate CD86 expression on normal and SLE B lymphocytes, blockade of CD86 only diminishes anti-DNA antibody production by SLE B cells (Nagafuchi H. 2003). Moreover, mice overexpressing CD40L develop a lupus-like disease with high levels of antibodies to nuclear antigens, DNA, and histones, as well as glomerulonephritis (Higuchi T. 2002). Activation of autoreactive B cell may be involved in stimulation not only IL-4, but also CD40 ligand (CD154) of Th2 cell as well as the other immune cells.
B1 cells from aged mice exhibited increased expression of ERα mRNA compared to young mice (Yurino H. 2004). Since the ER of B cell is also expressed, there may be a direct route that does not go through Th2.

Known modulating factors:
XXXX

Response-response relationship:
MIE:
XXXX
KE XX:
XXXX

Time scale:
XXXX

Feedback loops:
XXXX

References:
- Smithson G, Couse JF, Lubahn DB, Korach KS, Kincade PW. The role of estrogen receptors and androgen receptors in sex steroid regulation of B lymphopoiesis. J Immunol. 1998;161(1):27-34.
- Daniel, P., Allison, S., Yiming, Y., Ying-Yi, Z. and Laurence, M. Murine Models of Systemic Lupus erythematosus. Journal of Biomedicine and Biotechnology 2011: ArticleID 271694
- Acevedo-Suarez CA, Hulbert C, Woodward EJ, Thomas JW. Uncoupling of anergy from developmental arrest in anti-insulin B cells supports the development of autoimmune diabetes. J. Immunol. 2005; 174:827-833.
- Noorchashm H, et al. Characterization of anergic anti-DNA B cells: B cell anergy is a T cellindependent and potentially reversible process. Int. Immunol. 1999; 11:765-776.
- Mandik-Nayak L, et al. Functional consequences of the developmental arrest and follicular exclusion of anti-double-stranded DNA B cells. J. Immunol. 2000; 164:1161-1168.
- Eris JM, et al. Anergic self-reactive B cells present self-antigen and respond normally to CD40-dependent T-cell signals but are defective in antigen-receptor-mediated functions. Proc. Natl Acad. Sci. USA. 1994; 91:4392-4396.
- Nakajima A, Hirose S, Yagita H and Okumura K, Roles of IL-4 and IL-12 in the development of lupus in NZB/W F1 mice. J Immunol 1997; 158 (3) 1466-1472.
- Wu WM., Lin, B.-F., Su, Y.-C., Suen, J.-L. and Chiang, B.-L. (2000). Tamoxifen decreases renal inflammation and alleviates disease severity in autoimmune NZB/W F1 mice. Scandinavian Journal of Immunology 52(4): 393-400.
- Peeva, E., Venkatesh, J. and Diamond, B. (2005). Tamoxifen Blocks Estrogen-Induced B Cell Maturation but Not Survival. The Journal of Immunology 175: 1415-1423.
- Bynote, KK. Hackenberg, JM., Korach, KS, Lubahn, DB., Lane, PH.and Gould, KA. (2008). Estrogen receptor-alpha deficiency attenuates autoimmune disease in (NZB xNZW) F1 mice. Genes and Immunity. 9: 137-152.
- Desai-Mehta A, Lu L, Ramsey-Goldman R, Datta SK. Hyperexpression of CD40 ligand by B and T cells in human lupus and its role in pathogenic autoantibody production. J Clin Invest. 1996. 1;97(9):2063-73.
- Li X, Rider V, Kimler BF, Abdou NI. Estrogen does not regulate CD154 mRNA stability in systemic lupus erythematosus T cells. Lupus. 2006;15(12):852-7.
- Nagafuchi H, Shimoyama Y, Suzuki N, et al. Preferential expression of B7.2 (CD86), but not B7.1 (CD80), on B cells induced by CD40/CD40L interaction is essential for anti-DNA autoantibody production in patients with systemic lupus erythematosus. Clin Exp Rheumatol. 2003;21(1):71-7.
- Higuchi T, Aiba Y, Tsubata T. Cutting Edge: ectopic expression of CD40 ligand on B cells induces lupus-like autoimmune disease. J Immunol. 2002. 1;168(1):9-12.
- Yurino, H., Ishikawa, S., Sato, T., Akadegawa, K., Ito, T., Ueha, S., Inadera, H. and Matsushima, K. (2004). Endocrine disruptors (environmental estrogens) enhance autoantibody production by B1 cells. Toxicological Sciences 81(1): 139-147.